Text mining of the figure suggests these Homo sapiens genes: TNF, TRADD, TRAF2, RIPK1, SHARPIN, OTULIN

Caption: Proposed mechanisms of pathogenesis in haploinsufficiency of A20 (HA20), otulipenia/otulin-related autoinflammatory syndrome (ORAS), and linear ubiquitin chain assembly complex (LUBAC) deficiencies. The canonical NF-κB pathway is regulated both by K63 (Lys63)-linked and linear (Met1)-linked ubiquitin (Ub) chains. RIPK1 is the central adaptor for assembly of the TNFR1 receptor signaling complex and is a predominant target for ubiquitination by K63 and linear Ub chains. Polyubiquitylated RIPK1 mediates recruitment of IKK complex that is also target for ubiquitination. The activated IKK complex phosphorylates inhibitor of kappa B (IκBα) and targets IκBα for proteasome-mediated degradation. Linear Ub chains are added to RIPK1 and IKKγ by LUBAC. A20 and OTULIN negatively regulate the NF-κB pathway by cleaving K63 and linear Ub chains from target molecules, RIPK1 and IKKγ. In addition, A20 through its E3 ligase activity adds K48 Ub chains to IKKγ (and TRAF6, not shown in the figure) targeting them for proteasomal degradation. Decreased expression of A20 in patients with HA20 or OTULIN in patients with otulipenia/ORAS will lead to activation of the NF-κB pathway, increased expression of proinflammatory transcripts in immune cells, and systemic inflammation. Decreased expression of LUBAC complex subunits, in patients who carry mutations in HOIP or HOIL-1, results in inhibition of the NF-κB pathway in fibroblasts and B-cells causing immunodeficiency. However, their monocytes hyperproduce proinflammatory cytokines. TNFR1, TNF receptor 1; TRADD, TNFR1-associated death domain protein; RIPK1, the death domain-containing protein kinase receptor-interacting protein1; IKKγ/NEMO, inhibitor of nuclear factor kappa B kinase subunit gamma.
Paper: NF-κB Pathway in Autoinflammatory Diseases: Dysregulation of Protein Modifications by Ubiquitin Defines a New Category of Autoinflammatory Diseases. Ivona Aksentijevich, et al. Front Immunol. 2017;8:399. PMC5395695, Figure 1
Pathway figure: Proposed mechanisms of pathogenesis in haploinsufficiency of A20 (HA20), otulipenia/otulin-related autoinflammatory syndrome (ORAS), and linear ubiquitin chain assembly complex (LUBAC) deficiencies
